RAP1B
Type: protein
Organism: Homo sapiens
Identifier: P61224
Protein name: Ras-related protein Rap-1b

Curated causal relations that act on it:
1. DEF6 (Differentially expressed in FDCP 6 homolog) up-regulates the activity of RAP1B by binding.
  Evidence (PMID 26483383; Homo sapiens, T-lymphocyte): Mechanistic studies revealed that SLAT interacts, through its PH domain, with a key component of inside-out signaling, namely the active form of the small GTPase Rap1 (which has two isoforms, Rap1A and Rap1B). This interaction has been further shown to facilitate the interdependent recruitment of Rap1 and SLAT to the T cell immunological synapse upon TCR engagement. Furthermore, a SLAT mutant lacking its PH domain drastically inhibited LFA-1 activation and CD4(+) T cell adhesion.
2. RAP1GDS1 (Rap1 GTPase-GDP dissociation stimulator 1) up-regulates RAP1B by binding.
  Evidence (PMID 21242305; Homo sapiens): Smggds has been previously shown to activate a wide variety of small gtpases, including the ras family members rap1a, rap1b, and k-ras, as well as the rho family members cdc42, rac1, rac2, rhoa, and rhob
3. RAPGEF3 (Rap guanine nucleotide exchange factor 3) up-regulates the activity of RAP1B as a guanine nucleotide exchange factor.
  Evidence (PMID 10777494; Chlorocebus aethiops, COS-7 cell): Epac1 (cAMP-GEFI) and Epac2 (cAMP-GEFII) are closely related guanine nucleotide exchange factors (GEFs) for the small GTPase Rap1, which are directly regulated by cAMP. Here we show that both GEFs efficiently activate Rap2 as well.
4. RAPGEF4 (Rap guanine nucleotide exchange factor 4) up-regulates the activity of RAP1B as a guanine nucleotide exchange factor.
  Evidence (PMID 10777494; Chlorocebus aethiops, COS-7 cell): Epac1 (cAMP-GEFI) and Epac2 (cAMP-GEFII) are closely related guanine nucleotide exchange factors (GEFs) for the small GTPase Rap1, which are directly regulated by cAMP. Here we show that both GEFs efficiently activate Rap2 as well.
5. PRKACA (cAMP-dependent protein kinase catalytic subunit alpha) up-regulates RAP1B by phosphorylation at Ser179 (PGKARKKsSCQLL).
  Evidence (PMID 19651783; Homo sapiens): These results provide a mechanistic explanation for the differential effects of rap1 phosphorylation by pka on effector protein interaction. camp is one among several pathways leading to rap1 activation